Ortholog: UDP-glucuronate decarboxylase
KEGG ortholog K08678
Symbol: UXS1, uxs
EC: 4.1.1.35

[Reactions catalysed]
  UDP-glucuronate <=> UDP-D-xylose + CO2 (R01384)

[Pathways]
  Amino sugar and nucleotide sugar metabolism (map00520)
  Metabolic pathways (map01100)
  Biosynthesis of nucleotide sugars (map01250)

[Modules]
  UDP-Xyl/L-Ara biosynthesis, UDP-Glc => UDP-Xyl => UDP-L-Ala (M00997)

[Functional classification]
  Enzymes > 4. Lyases > 4.1  Carbon-carbon lyases > 4.1.1  Carboxy-lyases > 4.1.1.35  UDP-glucuronate decarboxylase

[Genes in model organisms]
  Homo sapiens (human): UXS1
  Mus musculus (house mouse): Uxs1
  Drosophila melanogaster (fruit fly): Uxs
  Caenorhabditis elegans (nematode): sqv-1
  Arabidopsis thaliana (thale cress): UXS6, UXS4, UXS5, UXS1, AUD1, UXS3
  Rattus norvegicus (rat): Uxs1
  Danio rerio (zebrafish): uxs1
  Oryza sativa japonica (Japanese rice): 4327295, 4327367, 4332424, 4332441, 4338546, 4344260
  Synechocystis sp. PCC 6803: rfbB

[Cross-references]
  COG: COG0451
  GO: 0048040

[References]
  Moriarity JL et al. UDP-glucuronate decarboxylase, a key enzyme in proteoglycan synthesis: cloning, characterization, and localization. J Biol Chem 277:16968-75 (2002) doi:10.1074/jbc.M109316200
  Harper AD and Bar-Peled M. Biosynthesis of UDP-xylose. Cloning and characterization of a novel Arabidopsis gene family, UXS, encoding soluble and putative membrane-bound UDP-glucuronic acid decarboxylase isoforms. Plant Physiol 130:2188-98 (2002) doi:10.1104/pp.009654
  Gu X et al. Biosynthesis of UDP-xylose and UDP-arabinose in Sinorhizobium meliloti 1021: first characterization of a bacterial UDP-xylose synthase, and UDP-xylose 4-epimerase. Microbiology 157:260-9 (2011) doi:10.1099/mic.0.040758-0
  Coyne MJ et al. UDP-glucuronic acid decarboxylases of Bacteroides fragilis and their prevalence in bacteria. J Bacteriol 193:5252-9 (2011) doi:10.1128/JB.05337-11
